A drug

## Properties
Formula: C16H8N2O8S2. 2Na
Exact mass: 465.9517
Mol weight: 466.36

## Efficacy
Diagnostic aid (cystoscopy)

This drug is Indigotindisulfonate sodium (USP).
KEGG drug D01563
Also called: Indigocarmine (JP18)

## Classification
Anatomical Therapeutic Chemical (ATC) classification > V VARIOUS > V04 DIAGNOSTIC AGENTS > V04C OTHER DIAGNOSTIC AGENTS > V04CH Tests for renal function and ureteral injuries > V04CH02 Indigo carmine
Therapeutic category of drugs in Japan > 7  Agents not mainly for therapeutic purpose > 72  Intracorporeal diagnostic agents > 722  Various function testing reagents > 7225  Diagnostic reagents for renal function
Therapeutic category of drugs in Japan > 7  Agents not mainly for therapeutic purpose > 72  Intracorporeal diagnostic agents > 729  Miscellaneous > 7290  Miscellaneous
Drugs listed in the Japanese Pharmacopoeia > Chemicals

## Comment
Therapeutic category: 7225 7290
ATC code: V04CH02
Product: D01563<JP/US>

## Cross-references
CAS: 860-22-0
PubChem: 7848626
ChEBI: 31695
LigandBox: D01563
NIKKAJI: J3.340E
